Type: protein
Organism: Homo sapiens

Curated causal relations that act on it:
- ANK2 (Ankyrin-2) up-regulates the quantity of [this protein] by relocalization.
  Evidence (PMID 19109891; Mus musculus, skeletal muscle): We present evidence for an ankyrin-based mechanism for sarcolemmal localization of dystrophin and beta-DG. Ankyrin-B thus is an adaptor required for sarcolemmal localization of dystrophin, as well as dynactin-4.

Regulated entity: DCTN4
Identifier: Q9UJW0
Protein name: Dynactin subunit 4